CHUK (Homo sapiens): relations recorded in INOH
Pathway Commons derived these pairs by rule from the database's reactions. Any PMIDs belong to those reactions, and may not test the pair. Where INOH names a whole class, such as kinases, every member is listed, tested or not.

CHUK changes the state of AKT1 [PMID 13678960, 15996891, 16303314]; AKT2 [PMID 13678960, 15996891, 16303314]; AKT3 [PMID 13678960, 15996891, 16303314].
CHUK controls phosphorylation of AKT1 [PMID 15996891, 16303314]; AKT2 [PMID 15996891, 16303314]; AKT3 [PMID 15996891, 16303314].